Pathway figure: Characterizing oligodendrocytes throughout the lineage
Paper: Impaired Oligodendrocyte Development Following Preterm Birth: Promoting GABAergic Action to Improve Outcomes. Julia C. Shaw, et al. Front Pediatr. 2021;9:618052. PMC7901941, F1
Automatic matches of the figure's words to Homo sapiens gene names (unchecked): SOX10, OLIG1, PDGFRA, GALC, MOG, MBP, MAG

Caption: Characterizing oligodendrocytes throughout the lineage. Oligodendrocytes originate from pre-progenitor (OPP) neural cells and are committed to the oligodendrocyte pathway under the influence of NKx2.2, Olig1/2, and Sox10. Once committed to the pathway, stage specific markers of oligodendrocytes allow for characterization of the lineage. Progenitor (OPC) and pre-oligodendrocytes (Pre-OL) feature stage-specific growth factor receptors (platelet derived growth factor receptor alpha; PDGFRα), surface antigens (neural/glial antigen 2; NG2) and cell adhesion molecules (polysialylated-neural cell adhesion molecule; PSA-NCAM), whilst premyelinating oligodendrocytes possess enzymes for lipid synthesis (galactocerebrosidase; GalC/O1). Finally, myelinating oligodendrocytes are characterized by the presence of myelin proteins such as myelin-associated glycoprotein (MAG), myelin basic protein (MBP), myelin oligodendrocyte glycoprotein (MOG), and proteolipid protein (PLP). Oligodendrocytes at this final stage of the lineage are the only ones capable of producing myelin and must also have contact with neuronal axons to perform this role. Figure created with BioRender.com.
